MAP2K1 (mitogen-activated protein kinase kinase 1)
Oryctolagus cuniculus, PhosphoSitePlus kinase-substrate dataset

Notation: residue and position, then seven residues on each side, with modifiable residues in lower case

Substrates (1):
- MAP2K1 (mitogen-activated protein kinase kinase 1): Y300 PGRPLsSyGMDSRPP in Pkinase (in vitro); S298 RtPGRPLsSyGMDSR in Pkinase (in vitro)
